Curated chemical-gene interactions, Comparative Toxicogenomics Database (part 1 of 2)
Organism: Mus musculus

The compound results in increased expression of mRNA:
- Acot7, Acy1, Adam2, Ap1s1, Aprt, Aptx, Atosb, Atp1b3, Aup1, Ccdc85b, Cd36, Cdk13, Cenpx, Cetn4, Cpox, Cyp2s1, Dclk1, Dnajb11, Dysf, Ephx1, Fbxo21, Fgd5, Gpr35, Gsdmd, Gstp2, Gstt2, H6pd, Hspa4l, Josd1, Kpna6, Lpin2, Lrp2, Mapkapk5, Mat2b, Mcm3ap, Mios, Mrpl37, Mrps24, Myoz2, Nomo1, Notch1, Nphp1, Pla2g2c, Pla2g4a, Ppp2r5e, Rbm33, Rbp4, Rgs9, Rplp0, Rrp1b, Sfr1, Slc27a2, Slc66a2, Snrk, Srp19, Srpra, Tbcel, Tiparp, Tnfaip2, Tspan7, Tspan8, Txnl4a, Utp25, Uvrag, Wdr45, Xdh, Ypel1 (PMID 23994337)
- Abcc2, Abcc3, Abcc5, Abcc6 (PMID 15833929)
- Cyp1a2, Cyp1b1, Cyp2b9, Or5m11b (PMID 19737545)
- Ugt1a1, Ugt1a5, Ugt1a6a, Ugt1a9 (PMID 19144771)
- Aldh1a7, Aldh1b1, Aldh3a1 (PMID 17998271)
- Ahr, Nr1i3 (PMID 17627975)
- Ahrr, Cyp1a1 (PMID 12520768)
- Cryz, Gsta2 (PMID 15297030)
- Slco2b1, Slco3a1 (PMID 15919853)
- Cxcl5 (PMID 28973351)
- Cyp2a12 (PMID 31678242)
- Cyp2a5 (PMID 29788535)
- Gapdh (PMID 19850099)
- Gclc (PMID 16426233)
- Gstm1 (PMID 18723825)
- Hmox1 (PMID 15337587)
- Il22 (PMID 25716673)
- Mki67 (PMID 39653182)
- Mt1 (PMID 14998373)
- Nqo1 (PMID 14510636)
- Ppara (PMID 21849270)
- Socs2 (PMID 15371557)
- Ube2l3 (PMID 26318284)

The compound results in decreased expression of mRNA:
- Acat2, Adgrl2, Ces2e, CES3, Coq10b, Cyb5b, Cyp51, Dhcr7, Dmgdh, Fdft1, Gbp6, Hagh, Hmgcr, Hmgcs1, Hsd17b7, Idi1, Irgm1, Lss, Msmo1, Mvd, Nat8f2, Nsdhl, Pcsk9, Pmvk, Rcan2, Rdh11, Serpina7, Sqle, Ugcg (PMID 22234961)
- Alb, Anxa4, Banf1, Ca3, Ccdc80, Cxcl12, Dcn, Gas1, Gcgr, Gnpda1, Golga3, Gpd2, Hal, Id1, Lyzl1, Mfap4, Mmp23, Srebf1, Tkfc (PMID 23994337)
- Csn2, Lalba, Slc2a1, Slc4a1, Wap (PMID 29521512)
- Aadac, Ces1f, Ces3a (PMID 22429928)
- Awat1, Elovl3, Scd1 (PMID 28973660)
- Cyp3a11, Cyp4a14 (PMID 17627975)
- Cyp1b1 (PMID 39653182)
- Per1 (PMID 20106950)
- Ugt2a3 (PMID 19144771)

The compound results in increased activity of protein:
- Cryz, Cyp1a1, Gsta2 (PMID 15297030)
- Ahr (PMID 22491429)
- Casp3 (PMID 27581038)
- Cyp1a2 (PMID 21745492)
- Nqo1 (PMID 15337587)
- Psmb5 (PMID 16723119)

The compound results in increased expression of protein:
- Gsta1, Gsta2 (PMID 2049074)
- Ahr (PMID 39653182)
- Cyp1a1 (PMID 12520768)
- Cyp1a2 (PMID 2208584)
- Nqo1 (PMID 28201809)
- Ppara (PMID 21849270)
- Psmb5 (PMID 16723119)

The compound affects the expression of mRNA:
- Cdca5, Col1a1, Zfp219 (PMID 23994337)

The compound results in decreased expression of protein:
- Csn2 (PMID 29521512)
- Nos3 (PMID 33722737)
- Per1 (PMID 20106950)

The compound results in decreased activity of protein:
- Cyp1a1 (PMID 15621696)
- Ephx1 (PMID 3621371)

The compound affects the folding of protein:
- Ahr (PMID 12527811)

The compound affects the localization of protein:
- Ahr (PMID 20106950)

The compound binds to protein:
- Ahr (PMID 15297030)

Interactions in context:
- [the compound binds to AHR protein] which results in increased expression of ABCC2 mRNA (PMID 15833929)
- [the compound binds to AHR protein] which results in increased expression of ABCC3 mRNA (PMID 15833929)
- [andrographolide co-treated with the compound] results in increased expression of ABCC4 mRNA (PMID 19737545)
- [the compound binds to AHR protein] which results in increased expression of ABCC5 mRNA (PMID 15833929)
- [the compound binds to AHR protein] which results in increased expression of ABCC6 mRNA (PMID 15833929)
- AHR protein affects the reaction [the compound results in decreased expression of ACAT2 mRNA] (PMID 22234961)
- AHR protein affects the reaction [the compound results in decreased expression of ADGRL2 mRNA] (PMID 22234961)
- [andrographolide co-treated with the compound] results in increased expression of ADH7 mRNA (PMID 19737545)
- AHR affects the reaction [the compound results in increased expression of CYP1A1 mRNA] (PMID 21849270)
- AHR affects the reaction [the compound results in increased expression of PPARA mRNA] (PMID 21849270)
- AHR affects the reaction [the compound results in increased expression of PPARA protein] (PMID 21849270)
- AHR gene alternative form affects the reaction [the compound results in decreased expression of CSN2 mRNA] (PMID 29521512)
- AHR gene alternative form affects the reaction [the compound results in decreased expression of LALBA mRNA] (PMID 29521512)
- AHR gene alternative form affects the reaction [the compound results in decreased expression of WAP mRNA] (PMID 29521512)
- AHR gene alternative form affects the reaction [the compound results in increased expression of CYP1A1 mRNA] (PMID 29521512)
- AHR gene alternative form affects the susceptibility to the compound (PMID 29521512)
- AHR promotes the reaction [the compound results in decreased abundance of Lactic Acid] (PMID 21849270)
- AHR protein affects the reaction [the compound results in decreased expression of CES2E mRNA] (PMID 22234961)
- AHR protein affects the reaction [the compound results in decreased expression of CES3 mRNA] (PMID 22234961)
- AHR protein affects the reaction [the compound results in decreased expression of COQ10B mRNA] (PMID 22234961)
- AHR protein affects the reaction [the compound results in decreased expression of CYB5B mRNA] (PMID 22234961)
- AHR protein affects the reaction [the compound results in decreased expression of CYP51 mRNA] (PMID 22234961)
- AHR protein affects the reaction [the compound results in decreased expression of DHCR7 mRNA] (PMID 22234961)
- AHR protein affects the reaction [the compound results in decreased expression of DMGDH mRNA] (PMID 22234961)
- AHR protein affects the reaction [the compound results in decreased expression of FDFT1 mRNA] (PMID 22234961)
- AHR protein affects the reaction [the compound results in decreased expression of FOS protein] (PMID 26318284)
- AHR protein affects the reaction [the compound results in decreased expression of GBP6 mRNA] (PMID 22234961)
- AHR protein affects the reaction [the compound results in decreased expression of HAGH mRNA] (PMID 22234961)
- AHR protein affects the reaction [the compound results in decreased expression of HMGCR mRNA] (PMID 22234961)
- AHR protein affects the reaction [the compound results in decreased expression of HMGCS1 mRNA] (PMID 22234961)
- AHR protein affects the reaction [the compound results in decreased expression of HSD17B7 mRNA] (PMID 22234961)
- AHR protein affects the reaction [the compound results in decreased expression of IDI1 mRNA] (PMID 22234961)
- AHR protein affects the reaction [the compound results in decreased expression of IRGM mRNA] (PMID 22234961)
- AHR protein affects the reaction [the compound results in decreased expression of LSS mRNA] (PMID 22234961)
- AHR protein affects the reaction [the compound results in decreased expression of MSMO1 mRNA] (PMID 22234961)
- AHR protein affects the reaction [the compound results in decreased expression of MVD mRNA] (PMID 22234961)
- AHR protein affects the reaction [the compound results in decreased expression of NAT8F2 mRNA] (PMID 22234961)
- AHR protein affects the reaction [the compound results in decreased expression of NSDHL mRNA] (PMID 22234961)
- AHR protein affects the reaction [the compound results in decreased expression of PCSK9 mRNA] (PMID 22234961)
- AHR protein affects the reaction [the compound results in decreased expression of PMVK mRNA] (PMID 22234961)
- AHR protein affects the reaction [the compound results in decreased expression of RCAN2 mRNA] (PMID 22234961)
- AHR protein affects the reaction [the compound results in decreased expression of RDH11 mRNA] (PMID 22234961)
- AHR protein affects the reaction [the compound results in decreased expression of SERPINA7 mRNA] (PMID 22234961)
- AHR protein affects the reaction [the compound results in decreased expression of SQLE mRNA] (PMID 22234961)
- AHR protein affects the reaction [the compound results in decreased expression of UGCG mRNA] (PMID 22234961)
- AHR protein affects the reaction [the compound results in increased activity of CASP3 protein] (PMID 27581038)
- AHR protein affects the reaction [the compound results in increased expression of CYP1A1 mRNA] (PMID 26318284)
- AHR protein affects the reaction [the compound results in increased expression of UBE2L3 mRNA] (PMID 26318284)
- AHR protein affects the susceptibility to the compound (PMID 22234961)
- AHR protein promotes the reaction [the compound results in increased activity of CRYZ protein] (PMID 15297030)
- the compound binds to and affects the localization of AHR protein (PMID 21292640)
- [the compound binds to and affects the localization of AHR protein] promotes the reaction [[AHR protein binds to CYP1A1 enhancer] which results in increased expression of CYP1A1 mRNA] (PMID 21292640)
- [the compound binds to and affects the localization of AHR protein] which results in increased expression of CYP1A1 mRNA (PMID 21292640)
- the compound binds to and results in increased activity of AHR protein (PMID 15919853, 18835618, 20634293)
- the compound inhibits the reaction [Tetrachlorodibenzodioxin binds to AHR protein] (PMID 12409613, 3005314)
- the compound inhibits the reaction [Triclosan results in increased expression of AHR protein] (PMID 39653182)
- the compound promotes the reaction [AHR protein binds to ARNT protein] (PMID 17012224)
- the compound promotes the reaction [AHR protein binds to BMAL1 protein] (PMID 20106950)
- the compound promotes the reaction [AHR protein binds to PER1 promoter] (PMID 20106950)
- the compound results in increased activity of [AHR protein binds to ARNT protein] (PMID 17012224)
- [furafylline results in decreased activity of CYP1A2 protein] promotes the reaction [the compound results in increased activity of AHR protein] (PMID 22491429)
- kaempferol inhibits the reaction [the compound promotes the reaction [AHR protein binds to ARNT protein]] (PMID 17012224)
- kaempferol inhibits the reaction [the compound results in increased activity of [AHR protein binds to ARNT protein]] (PMID 17012224)
- Triclosan inhibits the reaction [the compound results in increased expression of AHR mRNA] (PMID 39653182)
- Triclosan inhibits the reaction [the compound results in increased expression of AHR protein] (PMID 39653182)
- [andrographolide co-treated with the compound] results in increased expression of AKR1C14 mRNA (PMID 19737545)
- [andrographolide co-treated with the compound] results in increased expression of AKR1C19 mRNA (PMID 19737545)
- [andrographolide co-treated with the compound] results in decreased expression of ANKRD1 mRNA (PMID 19737545)
- [andrographolide co-treated with the compound] results in increased expression of AOX3 mRNA (PMID 19737545)
- ARNT affects the reaction [the compound results in increased expression of CYP1A1 mRNA] (PMID 21849270)
- ARNT promotes the reaction [the compound results in decreased abundance of Lactic Acid] (PMID 21849270)
- [andrographolide co-treated with the compound] results in decreased expression of BHMT mRNA (PMID 19737545)
- [andrographolide co-treated with the compound] results in increased expression of BLVRB mRNA (PMID 19737545)
- the compound inhibits the reaction [CLOCK protein binds to BMAL1 protein] (PMID 20106950)
- BMAL1 affects the reaction [the compound results in increased expression of PPARA mRNA] (PMID 21849270)
- [andrographolide co-treated with the compound] results in increased expression of CBR1 mRNA (PMID 19737545)
- [andrographolide co-treated with the compound] results in increased expression of CBR3 mRNA (PMID 19737545)
- [andrographolide co-treated with the compound] results in decreased expression of CCL2 mRNA (PMID 19737545)
- [andrographolide co-treated with the compound] results in decreased expression of CCN2 mRNA (PMID 19737545)
- [andrographolide co-treated with the compound] results in decreased expression of CDH17 mRNA (PMID 19737545)
- [andrographolide co-treated with the compound] results in increased expression of CES3 mRNA (PMID 19737545)
- [andrographolide co-treated with the compound] results in decreased expression of CISH mRNA (PMID 19737545)
- the compound inhibits the reaction [CLOCK protein binds to PER1 promoter] (PMID 20106950)
- [andrographolide co-treated with the compound] results in decreased expression of CNN2 mRNA (PMID 19737545)
- [andrographolide co-treated with the compound] results in decreased expression of CRCT1 mRNA (PMID 19737545)
- Copper inhibits the reaction [the compound results in increased activity of CRYZ protein] (PMID 15297030)
- Copper inhibits the reaction [the compound results in increased expression of CRYZ mRNA] (PMID 15297030)
- Lead inhibits the reaction [the compound results in increased expression of CRYZ mRNA] (PMID 15297030)
- Mercury promotes the reaction [the compound results in increased activity of CRYZ protein] (PMID 15297030)
- Mercury promotes the reaction [the compound results in increased expression of CRYZ mRNA] (PMID 15297030)
- the compound inhibits the reaction [[PRL protein co-treated with Dexamethasone] results in increased expression of CSN2 mRNA] (PMID 29521512)
- CTNNB1 gene mutant form affects the reaction [the compound results in increased expression of CYP1A1 mRNA] (PMID 25174530)
- CTNNB1 gene mutant form inhibits the reaction [the compound results in increased expression of CYP1A2 mRNA] (PMID 25174530)
- [andrographolide co-treated with the compound] results in decreased expression of CXCL13 mRNA (PMID 19737545)
- IL1B protein promotes the reaction [the compound results in increased expression of CXCL5 mRNA] (PMID 28973351)
- [andrographolide co-treated with the compound] results in decreased expression of CYP17A1 mRNA (PMID 19737545)
- Acetylcysteine affects the reaction [andrographolide affects the reaction [the compound results in increased expression of CYP1A1 mRNA]] (PMID 21094198)
- Acetylcysteine affects the reaction [the compound results in increased expression of CYP1A1 mRNA] (PMID 21094198)
- Acetylcysteine inhibits the reaction [the compound results in decreased activity of CYP1A1 protein] (PMID 15621696)
- andrographolide affects the reaction [the compound results in increased expression of CYP1A1 mRNA] (PMID 21094198)
- [andrographolide co-treated with the compound] results in increased expression of CYP1A1 mRNA (PMID 17825862)
- andrographolide promotes the reaction [the compound results in increased expression of CYP1A1 mRNA] (PMID 19737545)
- Apigenin affects the reaction [the compound results in increased expression of CYP1A1 mRNA] (PMID 20930378)
- Apigenin promotes the reaction [the compound results in increased activity of CYP1A1 protein] (PMID 20930378)
- Arsenic inhibits the reaction [the compound results in increased activity of CYP1A1 protein] (PMID 15337587)
- Arsenic promotes the reaction [the compound results in increased expression of CYP1A1 mRNA] (PMID 15337587)
- Arsenic promotes the reaction [the compound results in increased expression of CYP1A1 protein] (PMID 15337587)
- Ascorbic Acid affects the reaction [andrographolide affects the reaction [the compound results in increased expression of CYP1A1 mRNA]] (PMID 21094198)
- Ascorbic Acid affects the reaction [the compound results in increased expression of CYP1A1 mRNA] (PMID 21094198)
- Berberine inhibits the reaction [the compound results in increased expression of CYP1A1 mRNA] (PMID 22342832)
- the compound inhibits the reaction [CYP1A1 gene mutant form results in increased susceptibility to Oxygen] (PMID 28201809)
- the compound promotes the reaction [14-deoxy-11,12-didehydroandrographolide results in increased expression of CYP1A1 mRNA] (PMID 21963808)
- the compound promotes the reaction [andrographolide results in increased expression of CYP1A1 mRNA] (PMID 21963808)
- the compound promotes the reaction [Oxygen results in increased activity of CYP1A1 protein] (PMID 21745492)
- the compound promotes the reaction [Oxygen results in increased expression of CYP1A1 mRNA] (PMID 21745492, 29180065)
- the compound promotes the reaction [Oxygen results in increased expression of CYP1A1 protein] (PMID 21745492)
- the compound promotes the reaction [[PRL protein co-treated with Dexamethasone] results in increased expression of CYP1A1 mRNA] (PMID 29521512)
- [the compound results in increased expression of CYP1A2 protein] inhibits the reaction [CYP1A1 gene mutant form results in increased susceptibility to Oxygen] (PMID 28201809)
- [the compound results in increased expression of NQO1 protein] inhibits the reaction [CYP1A1 gene mutant form results in increased susceptibility to Oxygen] (PMID 28201809)
- Buthionine Sulfoximine promotes the reaction [andrographolide affects the reaction [the compound results in increased expression of CYP1A1 mRNA]] (PMID 21094198)
- Buthionine Sulfoximine promotes the reaction [the compound results in increased expression of CYP1A1 mRNA] (PMID 21094198)
- Butylated Hydroxytoluene affects the reaction [the compound results in increased expression of CYP1A1 mRNA] (PMID 21094198)
- Cadmium inhibits the reaction [the compound results in increased activity of CYP1A1 protein] (PMID 15337587)
- Cadmium promotes the reaction [the compound results in increased expression of CYP1A1 mRNA] (PMID 15337587)
- Cadmium promotes the reaction [the compound results in increased expression of CYP1A1 protein] (PMID 15337587)
- Chromium inhibits the reaction [the compound results in increased activity of CYP1A1 protein] (PMID 15337587)
- Chromium promotes the reaction [the compound results in increased expression of CYP1A1 mRNA] (PMID 15337587)
- Chromium promotes the reaction [the compound results in increased expression of CYP1A1 protein] (PMID 15337587)
- chrysin promotes the reaction [the compound results in increased expression of CYP1A1 mRNA] (PMID 20930378)
- Copper inhibits the reaction [the compound results in increased activity of CYP1A1 protein] (PMID 15297030)
- Copper inhibits the reaction [the compound results in increased expression of CYP1A1 mRNA] (PMID 15297030)
- Copper inhibits the reaction [the compound results in increased expression of CYP1A1 protein] (PMID 15297030)
- CYP1A1 protein affects the reaction [the compound results in increased metabolism of Imiquimod] (PMID 31111189)
- Dactinomycin inhibits the reaction [the compound results in increased expression of CYP1A1 mRNA] (PMID 26318284)
- FH535 inhibits the reaction [the compound results in increased expression of CYP1A1 mRNA] (PMID 25174530)
- flavanone promotes the reaction [the compound results in increased expression of CYP1A1 mRNA] (PMID 20930378)
- galangin affects the reaction [the compound results in increased expression of CYP1A1 mRNA] (PMID 20930378)
- Glutathione affects the reaction [andrographolide affects the reaction [the compound results in increased expression of CYP1A1 mRNA]] (PMID 21094198)
- Glutathione affects the reaction [the compound results in increased expression of CYP1A1 mRNA] (PMID 21094198)
- Hydrogen Peroxide promotes the reaction [andrographolide affects the reaction [the compound results in increased expression of CYP1A1 mRNA]] (PMID 21094198)
- Hydrogen Peroxide promotes the reaction [the compound results in increased expression of CYP1A1 mRNA] (PMID 21094198)
- kaempferol inhibits the reaction [the compound results in increased activity of CYP1A1 protein] (PMID 20930378)
- kaempferol inhibits the reaction [the compound results in increased expression of CYP1A1 mRNA] (PMID 20930378)
- Lead inhibits the reaction [the compound results in increased activity of CYP1A1 protein] (PMID 15297030)
- Lead inhibits the reaction [the compound results in increased expression of CYP1A1 mRNA] (PMID 15297030)
- Lipopolysaccharides inhibits the reaction [the compound results in increased expression of CYP1A1 mRNA] (PMID 15627257)
- Luteolin affects the reaction [the compound results in increased expression of CYP1A1 mRNA] (PMID 20930378)
- Mercury inhibits the reaction [the compound results in increased activity of CYP1A1 protein] (PMID 15297030)

Compound: beta-Naphthoflavone (MeSH D019324)
